Peptidoglycan recycling in Clostridium acetobutylicum (strain ATCC 824 / DSM 792 / JCM 1419 / IAM 19013 / LMG 5710 / NBRC 13948 / NRRL B-527 / VKM B-1787 / 2291 / W)

Class: Cell wall biogenesis

Member: N-acetylmuramic acid/N-acetylglucosamine kinase, gene murK (CA_C0183), UniProt Q97ML3, EC 2.7.1.-, 2.7.1.59
  N-acetyl-D-glucosamine + ATP = N-acetyl-D-glucosamine 6-phosphate + ADP + H(+) [RHEA:17417] PMID:21784936
  N-acetyl-D-muramate + ATP = N-acetyl-D-muramate 6-phosphate + ADP + H(+) [RHEA:51500] PMID:21784936
  Cofactors: Mg(2+)
  Location: Cytoplasm
  Function: Catalyzes the ATP-dependent phosphorylation of both cell wall (peptidoglycan) amino sugars, N-acetylmuramic acid (MurNAc) and N-acetylglucosamine (GlcNAc), at the 6-hydroxyl group. Neither the non-N-acetylated forms of the cell wall sugars, i.e., glucosamine and/or muramic acid, nor epimeric hexoses or 1,6-anhydro-MurNAc are substrates for the enzyme. May have a role in the rescue of the murein sugars GlcNAc and MurNAc released from muropeptides during cell wall turnover in C.acetobutylicum.
  Evidence for the pathway: curator inference (PMID:21784936)
